Organism: Blochmanniella floridana

Sub-pathway: precorrin-2 from uroporphyrinogen III
Step 1 of 1: Siroheme synthase, gene cysG (Bfl161), UniProt Q7VQG9, EC 2.1.1.107, 1.3.1.76, 4.99.1.4
  uroporphyrinogen III + 2 S-adenosyl-L-methionine = precorrin-2 + 2 S-adenosyl-L-homocysteine + H(+) [RHEA:32459]
  precorrin-2 + NAD(+) = sirohydrochlorin + NADH + 2 H(+) [RHEA:15613]
  siroheme + 2 H(+) = sirohydrochlorin + Fe(2+) [RHEA:24360]
  Function: Multifunctional enzyme that catalyzes the SAM-dependent methylations of uroporphyrinogen III at position C-2 and C-7 to form precorrin-2 via precorrin-1. Then it catalyzes the NAD-dependent ring dehydrogenation of precorrin-2 to yield sirohydrochlorin. Finally, it catalyzes the ferrochelation of sirohydrochlorin to yield siroheme.
  Evidence for the pathway: by sequence model

Sub-pathway: sirohydrochlorin from precorrin-2
Step 1 of 1: Siroheme synthase, gene cysG (Bfl161), UniProt Q7VQG9, EC 2.1.1.107, 1.3.1.76, 4.99.1.4
  uroporphyrinogen III + 2 S-adenosyl-L-methionine = precorrin-2 + 2 S-adenosyl-L-homocysteine + H(+) [RHEA:32459]
  precorrin-2 + NAD(+) = sirohydrochlorin + NADH + 2 H(+) [RHEA:15613]
  siroheme + 2 H(+) = sirohydrochlorin + Fe(2+) [RHEA:24360]
  Evidence for the pathway: by sequence model

Sub-pathway: siroheme from sirohydrochlorin
Step 1 of 1: Siroheme synthase, gene cysG (Bfl161), UniProt Q7VQG9, EC 2.1.1.107, 1.3.1.76, 4.99.1.4
  uroporphyrinogen III + 2 S-adenosyl-L-methionine = precorrin-2 + 2 S-adenosyl-L-homocysteine + H(+) [RHEA:32459]
  precorrin-2 + NAD(+) = sirohydrochlorin + NADH + 2 H(+) [RHEA:15613]
  siroheme + 2 H(+) = sirohydrochlorin + Fe(2+) [RHEA:24360]
  Function: Multifunctional enzyme that catalyzes the SAM-dependent methylations of uroporphyrinogen III at position C-2 and C-7 to form precorrin-2 via precorrin-1. Then it catalyzes the NAD-dependent ring dehydrogenation of precorrin-2 to yield sirohydrochlorin. Finally, it catalyzes the ferrochelation of sirohydrochlorin to yield siroheme.
  Evidence for the pathway: by sequence model

Pathway: siroheme biosynthesis (porphyrin-containing compound metabolism) in Blochmanniella floridana.
